Pathway: N(7)-methylguanine-tRNA biosynthesis
Organism: Botrytis cinerea (strain B05.10) (Noble rot fungus) (Botryotinia fuckeliana)

Class: tRNA modification

Member: tRNA (guanine-N(7)-)-methyltransferase, gene trm8, UniProt A6S8E7, EC 2.1.1.33
  guanosine(46) in tRNA + S-adenosyl-L-methionine = N(7)-methylguanosine(46) in tRNA + S-adenosyl-L-homocysteine [RHEA:42708]
  Location: Nucleus
  Function: Catalyzes the formation of N(7)-methylguanine at position 46 (m7G46) in tRNA.
  Evidence for the pathway: by sequence model
